UME1 (SGD:S000006060)
Organism: Saccharomyces cerevisiae S288C
Type: Gene Ontology causal activity model

Annotated activities:
- UME1 acts in negative regulation of transcription by RNA polymerase I [mutant phenotype: PMID 19270272]
- UME1 acts in positive regulation of transcription by RNA polymerase II [mutant phenotype: PMID 17210643]
- UME1 acts in positive regulation of transcription by RNA polymerase II (part of cellular response to heat; input ALD3) [mutant phenotype: PMID 20398213]
- UME1 acts in positive regulation of transcription by RNA polymerase II (part of cellular response to heat; input CTT1) [mutant phenotype: PMID 20398213]
- UME1 acts in regulation of meiotic nuclear division [mutant phenotype: PMID 9234739]
- UME1 has transcription corepressor activity [direct assay: PMID 9234739]
Other statements:
- UME1 (located in cytoplasm) [direct assay: PMID 25398614]
- UME1 (located in nucleus) [direct assay: PMID 9234739]
- UME1 (part of Rpd3L complex) [direct assay: PMID 16286007]
- UME1 (part of Rpd3L-Expanded complex) [high throughput direct assay: PMID 19040720]
- UME1 (part of Rpd3S complex) [direct assay: PMID 16286007]